Organism: Cyanothece sp. (strain PCC 7425 / ATCC 29141)

Sub-pathway: malonyl-CoA from acetyl-CoA
Step 1 of 1: Acetyl-coenzyme A carboxylase carboxyl transferase subunit alpha, gene accA (Cyan7425_0400), UniProt B8HSZ5, EC 2.1.3.15
  N(6)-carboxybiotinyl-L-lysyl-[protein] + acetyl-CoA = N(6)-biotinyl-L-lysyl-[protein] + malonyl-CoA [RHEA:54728]
  Location: Cytoplasm
  Evidence for the pathway: by sequence model

Pathway: malonyl-CoA biosynthesis (lipid metabolism) in Cyanothece sp. (strain PCC 7425 / ATCC 29141).
